Source: MetaCyc pathway diagram

Processes:
1. H2O + ergosteryl oleate => ergosterol + oleate + H+
   catalysed by: YLL012W; YKL140W (inhibited by O-perylenebutylmethylphosphonic-acid-p-nitrophenyl ester); YLR020C
2. ergosterol + oleoyl-CoA => ergosteryl oleate + coenzyme A
   catalysed by: YCR048W (inhibited by CI 976, dup 128, terbinafine); YNR019W (inhibited by dup 128, terbinafine, CI 976)
3. H2O + lanosteryl oleate => oleate + H+ + lanosterol
   catalysed by: YLL012W; YKL140W (inhibited by O-perylenebutylmethylphosphonic-acid-p-nitrophenyl ester); YLR020C
4. oleoyl-CoA + lanosterol => coenzyme A + lanosteryl oleate
   catalysed by: YCR048W (inhibited by terbinafine, dup 128, CI 976); YNR019W (inhibited by dup 128, CI 976, terbinafine)

Pathway name: sterol:steryl ester interconversion (yeast)

Identifier: PWY-7424
